A biochemical reaction

Equation:
Garbanzol + [Reduced NADPH---hemoprotein reductase] + Oxygen <=> Fustin + [Oxidized NADPH---hemoprotein reductase] + H2O

Compounds:
  H2O (C00001, H2O)
  Oxygen (C00007, O2)
  Fustin (C01378, C15H12O6)
  [Reduced NADPH---hemoprotein reductase] (C03024)
  [Oxidized NADPH---hemoprotein reductase] (C03161)
  Garbanzol (C09751, C15H12O5)

Substrate-product pairs:
  Fustin / Garbanzol (RC00046)

Pathways:
  Flavonoid biosynthesis (map00941)

This reaction is garbanzol,[reduced NADPH---hemoprotein reductase]:oxygen oxidoreductase (3'-hydroxylating).
KEGG reaction R08032

Enzymes:
  flavonoid 3'-monooxygenase (EC 1.14.14.82)

Orthologs:
  flavonoid 3'-monooxygenase (CYP75B1, K05280): Arabidopsis TT7
